Integrin alphaEbeta2 signaling
KEGG network element N01978, Homo sapiens
Type: Reference

Definition:
CDH1 -> ITGAE+ITGB7 -> (Adaptor,FAK,Src)

Steps:
1) CDH1 activates ITGAE+ITGB7.
2) ITGAE+ITGB7 activates (Adaptor,FAK,Src) ((((FLNA, FLNB), (TLN1, TLN2), (ACTN4, ACTN1), PXN, VCL, (FERMT1, FERMT2, FERMT3), (PARVA, PARVB, PARVG), (LIMS1, LIMS2)), PTK2, SRC)).

Genes:
* CDH1; cadherin 1 (GeneID 999)
* ITGAE; integrin subunit alpha E (GeneID 3682)
* ITGB7; integrin subunit beta 7 (GeneID 3695)
* FLNA; filamin A (GeneID 2316)
* FLNB; filamin B (GeneID 2317)
* TLN1; talin 1 (GeneID 7094)
* TLN2; talin 2 (GeneID 83660)
* ACTN4; actinin alpha 4 (GeneID 81)
* ACTN1; actinin alpha 1 (GeneID 87)
* PXN; paxillin (GeneID 5829)
* VCL; vinculin (GeneID 7414)
* FERMT1; FERM domain containing kindlin 1 (GeneID 55612)
* FERMT2; FERM domain containing kindlin 2 (GeneID 10979)
* FERMT3; FERM domain containing kindlin 3 (GeneID 83706)
* PARVA; parvin alpha (GeneID 55742)
* PARVB; parvin beta (GeneID 29780)
* PARVG; parvin gamma (GeneID 64098)
* LIMS1; LIM zinc finger domain containing 1 (GeneID 3987)
* LIMS2; LIM zinc finger domain containing 2 (GeneID 55679)
* PTK2; protein tyrosine kinase 2 (GeneID 5747)
* SRC; SRC proto-oncogene, non-receptor tyrosine kinase (GeneID 6714)

Network maps:
* Integrin signaling (nt06548)

Pathways:
* Integrin signaling (hsa04518)

References:
* Goodman SL and Picard M. Integrins as therapeutic targets. Trends Pharmacol Sci 33:405-12 (2012) doi:10.1016/j.tips.2012.04.002
* Takada Y et al. The integrins. Genome Biol 8:215 (2007) doi:10.1186/gb-2007-8-5-215
* Pang X et al. Targeting integrin pathways: mechanisms and advances in therapy. Signal Transduct Target Ther 8:1 (2023) doi:10.1038/s41392-022-01259-6
